# EPN1
Organism: Homo sapiens
Protein name: Epsin-1

Ligands in cell-cell communication lists:
1. PIK3R1 (Phosphatidylinositol 3-kinase regulatory subunit alpha): listed by Cellinker (via LIANA)